Arl6ip4 (MGI:MGI:1929500)
Organism: Mus musculus
Type: Gene Ontology causal activity model

Annotated activities:
- Arl6ip4 has protein binding; input Arl6 [physical interaction: PMID 10508919]